Enhancing network activation in natural killer cells: predictions from in silico modeling
Enhancing network activation in natural killer cells: predictions from in silico modeling. Sahak Z. Makaryan, et al. Integr Biol (Camb). ;12(5):109-121. PMC7480959, F1

Model schematic. Reaction network for three stimulatory receptors expressed on the surface of NK cells: CD16, 2B4 and NKG2D. These receptors promote signaling species that mediate NK cell activation: SFK, Erk, Akt and PLCγ. Arrows indicate stimulation, while red crossbars indicate inhibition. Orange arrows are specific to the NKG2D pathway; blue, CD16 pathway; purple, 2B4 pathway; black, all pathways.

Text mining of the figure suggests these Homo sapiens genes: KLRK1, PLAT, FCGR3A, FCGR3B, CD244, LCP2, EIF2AK3
